Pathway figure: SGEF is Regulated via TWEAK/Fn14/NFKB Signaling and Promotes Survival by Modulation of the DNA Repair Response to Temozolomide
Paper: SGEF is Regulated via TWEAK/Fn14/NF-κB Signaling and Promotes Survival by Modulation of the DNA Repair Response to Temozolomide. Shannon P. Fortin Ensign, et al. Mol Cancer Res. ;14(3):302-312. PMC4794363, F6
Candidate Homo sapiens genes, from OCR of the figure and alias matching: TRAF2, RHOG, SAMD9L, BRCA1

Caption: TWEAK interaction with the Fn14 receptor leads to the NF-κB mediated up-regulation of SGEF mRNA and protein expression. SGEF protein promotes glioma cell survival and is associated with TMZ resistance and DNA repair pathway activation via complex with BRCA1.
